Kinetic measurements of one enzymatic reaction
Bos taurus: xanthine oxidase (EC 1.17.3.2), XDH (P80457). Source: Xanthine oxidase from human liver: purification and characterization (PMID 3010873).
  forward direction; tissue milk; rate law Michaelis-Menten; pH 6.8, 37 °C; Vmax 2.35e-05 ± 1.167e-06 mol s^-1 g^-1, Km(2-Aminopurine 2'-deoxyribonucleoside) 0.0009 ± 0.00012 M
Homo sapiens: xanthine oxidase (EC 1.17.3.2), XDH (P47989). Source: Xanthine oxidase from human liver: purification and characterization (PMID 3010873).
  forward direction; tissue liver; rate law Michaelis-Menten; pH 6.8, 37 °C; Vmax 3.65e-06 ± 1.833e-07 mol s^-1 g^-1, Km(2-Aminopurine 2'-deoxyribonucleoside) 0.00028 ± 3.6e-05 M

Reaction: H2O + O2 + 2-Aminopurine 2'-deoxyribonucleoside <-> H2O2 + 2-Amino-7,9-dihydropurin-8-one 2'-deoxyribonucleoside (SABIO-RK)
MetaNetX Reaction: MNXR130889